MNXR201984: reaction in the MetaNetX namespace

Reaction: diphosphate + variecolorin L = dimethylallyl diphosphate + tardioxopiperazine A
Mass and charge balanced.
Compounds:
- diphosphate (MNXM11; chebi:33019), HO7P2, charge -3, SMILES [H]OP(=O)([O-])OP(=O)([O-])[O-]
- variecolorin L (MNXM1378041; chebi:193008), C29H39N3O2, charge 0, SMILES C=CC(C)(C)C1=C(C[C@@H]2NC(=O)[C@H](C)NC2=O)C2=C(C=CC(CC=C(C)C)=C2CC=C(C)C)N1
- dimethylallyl diphosphate (MNXM132; chebi:57623), C5H9O7P2, charge -3, SMILES CC(C)=CCOP(=O)([O-])OP(=O)([O-])[O-]
- tardioxopiperazine A (MNXM1378040; chebi:193007), C24H31N3O2, charge 0, SMILES C=CC(C)(C)C1=C(C[C@@H]2NC(=O)[C@H](C)NC2=O)C2=C(C=CC(CC=C(C)C)=C2)N1

The same reaction in each source database:
- Rhea 73787: tardioxopiperazine A + dimethylallyl diphosphate = variecolorin L + diphosphate
